TAF7L (TAF7-like RNA polymerase II, TATA box binding protein (TBP)-associated factor, 50kDa)
Signalling relations curated in SPIKE. Organism: Homo sapiens.

- Interacts with: TBP (IP) [PMID 16713569]